# miltiradiene synthase
EC 4.2.3.131
Class: Lyases > Carbon-oxygen lyases > Acting on phosphates
Systematic name: (+)-copalyl-diphosphate diphosphate-lyase (cyclizing, miltiradiene-forming)
Also called: SmMDS; SmiKSL; RoKSL

## Reaction
* (+)-copalyl diphosphate = miltiradiene + diphosphate

## Reactions in KEGG
* Copalyl diphosphate <=> Miltiradiene + Diphosphate (R10585)

## Substrates
* (+)-copalyl diphosphate

## Products
* miltiradiene; diphosphate

## Pathways
* Diterpenoid biosynthesis (map00904)
* Biosynthesis of secondary metabolites (map01110)

## Comment
* Isolated from the plants Rosmarinus officinalis (rosemary) and Salvia miltiorrhiza. The enzyme from the plant Selaginella moellendorffii is mutifunctional and also catalyses EC 5.5.1.12, copalyl diphosphate synthase [2].

## Orthologs
* miltiradiene synthase (KSL, K28988)
* miltiradiene synthase / copalyl diphosphate synthase (MDS, K18113)

## History
* EC 4.2.3.131 created 2012

## References
* Gao W et al. A functional genomics approach to tanshinone biosynthesis provides stereochemical insights. Org Lett 11:5170-3 (2009) PMID:19905026
* Sugai Y et al. Enzymatic (13)C labeling and multidimensional NMR analysis of miltiradiene synthesized by bifunctional diterpene cyclase in Selaginella moellendorffii. J Biol Chem 286:42840-7 (2011) PMID:22027823
* Bruckner K et al. Characterization of two genes for the biosynthesis of abietane-type diterpenes in rosemary (Rosmarinus officinalis) glandular trichomes. Phytochemistry 101:52-64 (2014) PMID:24569175
